CELE_F11A3.2, Protein F11A3.2 (Caenorhabditis elegans)

Lipid-related gene in the LIPID MAPS Proteome Database (LMP008280). Gene ID 179331. UniProt G5EFF9, G5EG28.

Synonyms: CELE_F11A3.2
Similarity: Belongs to the eIF-2B alpha/beta/delta subunits family.
GO function: guanyl-nucleotide exchange factor activity (IBA)
GO process: determination of adult lifespan (IMP); lipid storage (IMP); negative regulation of translational initiation (IBA); positive regulation of GTPase activity (IBA); regulation of translational initiation (IBA); response to heat (IMP); response to oxidative stress (IMP); translation (IMP)
GO component: cytoplasm (IBA); eukaryotic translation initiation factor 2B complex (IBA)
Domains: IF-2B-related